Lesiczka2024 - Genome-scale metabolic model of Rickettsia helvetica (BioModels MODEL2404170002): Fatty acid degradation
Organism: Rickettsia helvetica
13 reactions and 4 genes.
The model assigns no subsystems; reactions are grouped by the KEGG pathway of their KEGG reaction, so a group may be only a fragment of its pathway.

1. Acetyl-CoA C-acetyltransferase, EC 2.3.1.9
   2 Acetyl-CoA <-> Acetoacetyl-CoA + Coenzyme A  (cytosol)
   Genes: Ir9_Rh_00257 or Ir9_Rh_00258
   Rhea 21036, 21037; KEGG R00238; MetaNetX MNXR95194

2. 3 hydroxyacyl CoA dehydrogenase  acetoacetyl CoA, EC 1.1.1.35
   Acetoacetyl-CoA + H+ + Nicotinamide adenine dinucleotide - reduced <-> S 3 Hydroxybutyryl CoA + Nicotinamide adenine dinucleotide  (cytosol)
   Genes: Ir9_Rh_01521
   Rhea 30799, 30800; KEGG R01975; MetaNetX MNXR100541

3. 3 hydroxyacyl CoA dehydratase  3 hydroxybutanoyl CoA, EC 4.2.1.150, 4.2.1.17, 4.2.1.55
   S 3 Hydroxybutyryl CoA <-> Crotonoyl-CoA + H2O  (cytosol)
   Rhea 26558, 26559; KEGG R03026; MetaNetX MNXR97883

4. Acetyl-CoA C-acyltransferase (dodecanoyl-CoA) (r), EC 2.3.1.16, 2.3.1.9
   Acetyl-CoA + Dodecanoyl-CoA (n-C12:0CoA) <-> 3-Oxotetradecanoyl-CoA + Coenzyme A  (cytosol)
   Rhea 31091, 31092; KEGG R03858; MetaNetX MNXR95201

5. 3-hydroxyacyl-CoA dehydrogenase (3-oxotetradecanoyl-CoA), EC 1.1.1.211, 1.1.1.35
   3-Oxotetradecanoyl-CoA + H+ + Nicotinamide adenine dinucleotide - reduced <-> (S)-3-Hydroxytetradecanoyl-CoA + Nicotinamide adenine dinucleotide  (cytosol)
   Genes: Ir9_Rh_01521
   Rhea 31167, 31168; KEGG R04739; MetaNetX MNXR100547

6. 3-hydroxyacyl-CoA dehydratase (3-hydroxytetradecanoyl-CoA), EC 4.2.1.17, 4.2.1.74
   (S)-3-Hydroxytetradecanoyl-CoA <-> H2O + Trans-Tetradec-2-enoyl-CoA  (cytosol)
   Rhea 31171, 31172; KEGG R04740; MetaNetX MNXR97891

7. Acyl-CoA dehydrogenase (butanoyl-CoA), EC 1.3.3.6, 1.3.8.1, 1.3.8.7, 1.3.99.-, 1.3.99.3
   Butanoyl-CoA + Flavin adenine dinucleotide oxidized -> Crotonoyl-CoA + Flavin adenine dinucleotide reduced  (cytosol)
   Rhea 24004, 24005; KEGG R01175; MetaNetX MNXR95302

8. Glutaryl-CoA synthetase, EC 6.2.1.6
   ATP + Coenzyme A + Glutarate -> ADP + Glutaryl-CoA mitochondria + Phosphate  (cytosol)
   Genes: Ir9_Rh_01223
   Rhea 14169, 14170; KEGG R02402; MetaNetX MNXR100212

9. 3-hydroxyacyl-CoA dehydrogenase (3-oxohexanoyl-CoA), EC 1.1.1.211, 1.1.1.35
   3-Oxohexanoyl-CoA + H+ + Nicotinamide adenine dinucleotide - reduced <-> (S)-3-Hydroxyhexanoyl-CoA + Nicotinamide adenine dinucleotide  (cytosol)
   Genes: Ir9_Rh_01521
   Rhea 31143, 31144; KEGG R04748; MetaNetX MNXR100543

10. 3-hydroxyacyl-CoA dehydrogenase (3-oxooctanoyl-CoA), EC 1.1.1.211, 1.1.1.35
   3-Oxooctanoyl-CoA + H+ + Nicotinamide adenine dinucleotide - reduced <-> (S)-3-Hydroxyoctanoyl-CoA + Nicotinamide adenine dinucleotide  (cytosol)
   Genes: Ir9_Rh_01521
   Rhea 31195, 31196; KEGG R04745; MetaNetX MNXR100544

11. 3-hydroxyacyl-CoA dehydrogenase (3-oxodecanoyl-CoA), EC 1.1.1.211, 1.1.1.35
   3-Oxodecanoyl-CoA + H+ + Nicotinamide adenine dinucleotide - reduced <-> (S)-3-Hydroxydecanoyl-CoA + Nicotinamide adenine dinucleotide  (cytosol)
   Genes: Ir9_Rh_01521
   Rhea 31187, 31188; KEGG R04743; MetaNetX MNXR100545

12. 3-hydroxyacyl-CoA dehydrogenase (3-oxododecanoyl-CoA), EC 1.1.1.211, 1.1.1.35
   3-Oxododecanoyl-CoA + H+ + Nicotinamide adenine dinucleotide - reduced <-> (S)-3-Hydroxydodecanoyl-CoA + Nicotinamide adenine dinucleotide  (cytosol)
   Genes: Ir9_Rh_01521
   Rhea 31179, 31180; KEGG R04741; MetaNetX MNXR100546

13. 3-hydroxyacyl-CoA dehydrogenase (3-oxohexadecanoyl-CoA), EC 1.1.1.211, 1.1.1.35
   3-Oxohexadecanoyl-CoA + H+ + Nicotinamide adenine dinucleotide - reduced <-> (S)-3-Hydroxyhexadecanoyl-CoA + Nicotinamide adenine dinucleotide  (cytosol)
   Genes: Ir9_Rh_01521
   Rhea 31159, 31160; KEGG R04737; MetaNetX MNXR100548

Genes: Ir9_Rh_00257, Ir9_Rh_00258, Ir9_Rh_01223, Ir9_Rh_01521